Compound: Tubeimoside I
KEGG compound C08987

## Properties
* Formula: C63H98O29
* Exact mass: 1318.6194
* Mol weight: 1319.43

## Classification
* Phytochemical compounds > Terpenoids > Triterpenoids (C30) > Others

## Cross-references
* CAS: 102040-03-9
* PubChem: 11179
* KNApSAcK: C00003557
* NIKKAJI: J1.603.908J
